Zeatin Biosynthesis (SMP0122765, PW124096)

Organism: Arabidopsis thaliana
Category: Metabolite Pathway / Metabolic

Summary:
Zeatin encourages lateral bud growth, resulting in bushier plants. It stimulates cell division when sprayed on meristems. Terpenoid backbone biosynthesis produces dimethylallyl diphosphate which, with different reactants, can result in different products with a byproduct of diphosphate. When reacted with tRNA adenine via tRNA dimethylallyltransferase, it results in the formation of tRNA containing 6-isopentenyl adenosine. When reacted via adenylate isopentenyltransferase 1, chloroplastic with either ATP, ADP, or AMP, it results in the formation of the corresponding isopentenyl, which in turn reacts with oxygen and reduced NADPH hemoprotein reductase via cytokinin hydroxylase, resulting in the formation of trans-zeatin riboside with the corresponding phosphates and byproducts of water and oxidized NADPH hemoprotein reductase.

Proteins:
tRNA dimethylallyltransferase (IPT2, Q9ZUX7)

Genes in the diagram:
IPT1, CYP735A1

Compounds and other labels in the diagram:
[Oxidized NADPH---hemoprotein reductase]; [Reduced NADPH---hemoprotein reductase]; Adenine; Adenosine diphosphate; Adenosine monophosphate; Adenosine triphosphate; Dimethylallylpyrophosphate; diphosphate; Diphosphoric acid; Magnesium; N6-dimethylallyladenine; Oxygen; trans-zeatin riboside; Triphosphate; Water

References:
PMID 14726522, PMID 11313355, PMID 11999372, PMID 10617197